Curated chemical-gene interactions, Comparative Toxicogenomics Database
Organism: Clarias gariepinus

Effects on cell and tissue processes:
- the compound results in decreased cortisol metabolic process, in Serum (PMID 21404308)
- [the compound results in decreased cortisol metabolic process] which results in increased abundance of Hydrocortisone, in Serum (PMID 21404308)
- the compound results in decreased glucose homeostasis, in Serum (PMID 21404308)
- [the compound results in decreased glucose homeostasis] which results in increased abundance of Blood Glucose, in Serum (PMID 21404308)

Compound: octylphenol (MeSH C474055)
